MNXR132444: alpha-amylase

Reaction: D-maltose (MNXM1106000) + 2-nitrophenol (MNXM3468) = o-Nitrophenyl-alpha-maltoside (MNXM168733) + H2O (WATER)
Not balanced or not checked.
Compounds:
- D-maltose (MNXM1106000; chebi:17306), C12H22O11, charge 0, SMILES OC[C@H]1O[C@H](O[C@H]2[C@H](O)[C@@H](O)C(O)O[C@@H]2CO)[C@H](O)[C@@H](O)[C@@H]1O
- 2-nitrophenol (MNXM3468; chebi:57703), C6H4NO3, charge -1, SMILES O=[N+]([O-])C1=C([O-])C=CC=C1
- o-Nitrophenyl-alpha-maltoside (MNXM168733; sabiorkM:29604)
- H2O (WATER; mnx:WATER), H2O, charge 0, SMILES [H]O[H]
EC numbers: 3.2.1.1 (alpha-amylase)

The same reaction in each source database:
- SABIO-RK 13900: H2O + o-Nitrophenyl-alpha-maltoside = alpha-Maltose + o-Nitrophenol
